Pathway: L-phenylalanine degradation
Organism: Sinorhizobium fredii (strain NBRC 101917 / NGR234)

Class: Amino-acid degradation

Sub-pathway: acetoacetate and fumarate from L-phenylalanine
Step 4 of 6: Homogentisate 1,2-dioxygenase, gene hmgA (NGR_c29980), UniProt C3M930, EC 1.13.11.5
  homogentisate + O2 = 4-maleylacetoacetate + H(+) [RHEA:15449]
  Cofactors: Fe cation
  Function: Involved in the catabolism of homogentisate (2,5-dihydroxyphenylacetate or 2,5-OH-PhAc), a central intermediate in the degradation of phenylalanine and tyrosine. Catalyzes the oxidative ring cleavage of the aromatic ring of homogentisate to yield maleylacetoacetate.
  Evidence for the pathway: by sequence model
